Reaction: CDP-choline + a 1-O-alkyl-2-acetyl-sn-glycerol = CMP + a 1-O-alkyl-2-acetyl-sn-glycero-3-phosphocholine
Not balanced or not checked.
Compounds:
- CDP-choline (MNXM1103046; chebi:58779), C14H25N4O11P2, charge -1, SMILES C[N+](C)(C)CCOP(=O)([O-])OP(=O)([O-])OC[C@H]1O[C@@H](N2C=CC(N)=NC2=O)[C@H](O)[C@@H]1O
- a 1-O-alkyl-2-acetyl-sn-glycerol (MNXM730083; chebi:16291), C5H9O4*, charge 0, SMILES [*]OC[C@H](CO)OC(C)=O
- CMP (MNXM1103302; chebi:60377), C9H12N3O8P, charge -2, SMILES NC1=NC(=O)N([C@@H]2O[C@H](COP(=O)([O-])[O-])[C@@H](O)[C@H]2O)C=C1
- a 1-O-alkyl-2-acetyl-sn-glycero-3-phosphocholine (MNXM1105111; chebi:36707), C10H21NO7P*, charge 0, SMILES [*]OC[C@H](COP(=O)([O-])OCC[N+](C)(C)C)OC(C)=O

The same reaction in each source database:
- Rhea: a 1-O-alkyl-2-acetyl-sn-glycerol + CDP-choline = a 1-O-alkyl-2-acetyl-sn-glycero-3-phosphocholine + CMP + H(+)

Names: diacylglycerol cholinephosphotransferase
EC numbers: 2.7.8.2 (diacylglycerol cholinephosphotransferase)
Source identifiers: Rhea 36183
MetaNetX MNXR192157
